cholestanol (cpd24747) in ModelSEED biochemistry

formula C27H48O, charge 0, mass 388.0; SMILES CC(C)CCC[C@@H](C)[C@H]1CC[C@H]2[C@@H]3CC[C@H]4C[C@H](O)CC[C@]4(C)[C@H]3CC[C@]12C; InChIKey QYIXCDOBOSTCEI-FBVYSKEZSA-N

Synonyms: 5alpha-cholestan-3alpha-ol; epi-cholestanol; epidihydrocholesterin

MetaCyc CPD-7193

Consumed in:
- NADPH + O2 + H+ + cholestanol => H2O + NADP + (22alpha)-hydroxy-cholestanol (rxn24495, EC 1.14.13.-)
- NADPH + O2 + cholestanol => NADP + (22alpha)-hydroxy-cholestanol (rxn30934)
- O2 + Reduced flavin + cholestanol <=> H2O + H+ + Flavin + (22alpha)-hydroxy-cholestanol (rxn43760)